Cardiac development (SBML model, repository sybila/bn-ck-analysis)

Publication: PMID 23056457

Two types of distinct cardiac progenitor cell populations can be identified during early heart development: the first heart field (FHF) and second heart field (SHF) lineage that later form the mature heart. They can be characterized by differential expression of transcription and signaling factors. These regulatory factors influence each other forming a gene regulatory network. Here, we present a core gene regulatory network for early cardiac development based on published temporal and spatial expression data of genes and their interactions. This gene regulatory network was implemented in a Boolean computational model. Simulations reveal stable states within the network model, which correspond to the regulatory states of the FHF and the SHF lineages. Furthermore, we are able to reproduce the expected temporal expression patterns of early cardiac factors mimicking developmental progression. Additionally, simulations of knock-down experiments within our model resemble published phenotypes of mutant mice. Consequently, this gene regulatory network retraces the early steps and requirements of cardiogenic mesoderm determination in a way appropriate to enhance the understanding of heart development.

Compartments: extracellular; cytosol

Species
- exogen_BMP2_I: symbol S_1; in extracellular; fixed. External signaling factor BMP2 number 1
- Bmp2: symbol S_2; in cytosol; initial 0; levels 0-1. Bone morphogenetic protein 2 (mouse) Endothermal signal UniProt Accession ID: P21274
- exogen_canWnt_II: symbol S_3; in cytosol; initial 0; levels 0-1. Exogenous canonical Wnt signaling II
- Dkk1: symbol S_4; in cytosol; initial 0; levels 0-1. (Human) Uniprot Accession ID: O94907 (Mouse) UniProt Accession ID: O54908
- exogen_BMP2_II: symbol S_5; in cytosol; initial 0; levels 0-1. Exogenous BMP2
- Mesp1: symbol S_6; in cytosol; initial 0; levels 0-1. Transcription factor Mesp1 Human UniProt AccessionID: Q9BRJ9 Mouse UniProt AccessionID: P97309
- Nkx2_5: symbol S_7; in cytosol; initial 0; levels 0-1. Early cardiac regulatory gene Nkx-2.5 Human UniProt AccessionID: P52952 Mouse UniProt AccessionID: P42582
- exogen_CanWnt_I: symbol S_8; in cytosol; initial 0; levels 0-1. Exogenous canonical Wnt signaling
- Tbx5: symbol S_9; in cytosol; initial 0; levels 0-1. T-box transcription factor TBX5 Gene Name: TBX5 UniProt ID: Q99593 Gene ID: 6910 FHF transcription factor
- Isl1: symbol S_10; in cytosol; initial 0; levels 0-1. LIM homeodomain transcription factor Islet1 (mouse)
- Foxc1_2: symbol S_11; in cytosol; initial 0; levels 0-1. Forkhead box protein C1 UniProt AccessionID: Q12948 Forkhead box protein C2 UniProt AccessionID: Q99958
- Tbx1: symbol S_12; in cytosol; initial 0; levels 0-1. T-box transcription factor 1 Mouse UniProt AccessionID: P70323
- canWnt: symbol S_13; in cytosol; initial 0; levels 0-1. Canonical Wnt signaling Wnt-3a (mouse) UniProt Accession ID: P27467
- Fgf8: symbol S_14; in cytosol; initial 0; levels 0-1. Fibroblast growth factor 8 (mouse) UniProt Accession ID: P37237 Fibroblast growth factor 8 (human) UniProt Accession ID: P55075
- GATAs: symbol S_15; in cytosol; initial 0; levels 0-1. Transcription factor GATA-4 (human) UniProt AccessionID: P43694 Transcription factor GATA-4 (mouse) UniProt AccessionID: Q08369

Logical rules
- Bmp2: level 1 if S_5 = 1 and not (S_13 = 1); otherwise 0
   inputs: exogen_BMP2_II (activates), canWnt (inhibits)
   Bmp2 is negatively regulated by canWnt [1,2]. Bmp2 is positively regulated by exogen_BMP2_II [1].
- exogen_canWnt_II: level 1 if S_8 = 1; otherwise 0
   inputs: exogen_CanWnt_I (activates)
   exong_canWnt_I positively regulates exogen_canWnt_II [1].
- Dkk1: level 1 if S_13 = 1 and not (S_5 = 1) or S_6 = 1; otherwise 0
   inputs: Mesp1 (activates), exogen_BMP2_II (inhibits), canWnt (activates)
   Mesp1 positively regulates Dkk1 [1,3]. canWnt and not exogen_BMP2_II in conjunction regulate Dkk1 [1,2].
- exogen_BMP2_II: level 1 if S_1 = 1; otherwise 0
   inputs: exogen_BMP2_I (activates)
   exogen_BMP2_I positively regulates exogen_BMP2_II [1].
- Mesp1: level 1 if S_13 = 1 and not (S_5 = 1); otherwise 0
   inputs: exogen_BMP2_II (inhibits), canWnt (activates)
   canWnt positively regulates Mesp1 [1,2]. exogen_BMP2_II negatively regulates Mesp1 [1].
- Nkx2_5: level 1 if S_12 = 1 or S_10 = 1 and S_15 = 1 or S_6 = 1 and S_4 = 1 or S_9 = 1 or S_2 = 1 and S_15 = 1; otherwise 0
   inputs: Mesp1 (activates), Tbx5 (activates), Bmp2 (activates), Tbx1 (activates), GATAs (activates), Dkk1 (activates), Isl1 (activates)
   GATAs in conjunction with either Isl1 or Bmp2 up regulate Nkx2_5 [1,2,3,4].  Mesp1 and Dkk1 in conjunction positively regulates Nkx2_5 [1,5,6,7]. Tbx1 positively regulates Nkx2_5 [1,2]. Tbx5 positively regulates Nkx2_5 [1,2,8].
- exogen_CanWnt_I: level 1 if S_8 = 1; otherwise 0
   inputs: exogen_CanWnt_I (activates)
   exogen_CanWnt_I is regulated by iteself [1].
- Tbx5: level 1 if S_6 = 1 and not (S_12 = 1 or S_13 = 1 or S_4 = 1 and not (S_6 = 1) and not (S_9 = 1)) or S_9 = 1 and not (S_12 = 1 or S_13 = 1 or S_4 = 1 and not (S_6 = 1) and not (S_9 = 1)) or S_7 = 1 and not (S_12 = 1 or S_13 = 1 or S_4 = 1 and not (S_6 = 1) and not (S_9 = 1)); otherwise 0
   inputs: Mesp1 (dual effect), Tbx5 (dual effect), Tbx1 (inhibits), Dkk1 (inhibits), canWnt (inhibits), Nkx2_5 (activates)
   Mesp1 activates Tbx5. Dkk1 inhibits Tbx5 when Mesp1 and Tbx5 are inactive. Tbx1 inhibits Tbx5. Tbx5 activates Tbx5. canWnt inhibits Tbx5. Nkx2_5 activates Tbx5.
- Isl1: level 1 if S_6 = 1 or S_14 = 1 or S_12 = 1 or S_13 = 1 and S_3 = 1; otherwise 0
   inputs: Mesp1 (activates), Tbx1 (activates), Fgf8 (activates), canWnt (activates), exogen_canWnt_II (activates)
   CanWnt in conjunction with exogen_canWnt_II up regulates Isl1 [1,2,3]. Fgf8 positively regulates Isl1 [1,4]. Mesp1 positively regulates Isl1 [1,5,6]. Tbx1 positively regulates Isl1 [1,7].
- Foxc1_2: level 1 if S_13 = 1 and S_3 = 1; otherwise 0
   inputs: canWnt (activates), exogen_canWnt_II (activates)
   canWnt and exogen_canWnt_II independently positively regulate Foxc1_2 [1,2,3].
- Tbx1: level 1 if S_11 = 1; otherwise 0
   inputs: Foxc1_2 (activates)
   Foxc1_2 positively regulates Tbx1 [1,2,3].
- canWnt: level 1 if S_3 = 1; otherwise 0
   inputs: exogen_canWnt_II (activates)
   exogen_canWnt_II positively regulates canWnt [1].
- Fgf8: level 1 if S_12 = 1 and not (S_6 = 1) or S_11 = 1 and not (S_6 = 1); otherwise 0
   inputs: Mesp1 (inhibits), Tbx1 (activates), Foxc1_2 (activates)
   Foxc1_2 or Tbx1 positively regulate Fgf8 [1,2,3]. Mesp1 negatively regulates Fgf8 [1,4].
- GATAs: level 1 if S_7 = 1 or S_9 = 1 or S_6 = 1; otherwise 0
   inputs: Mesp1 (activates), Tbx5 (activates), Nkx2_5 (activates)
   Nkx2_5, Mesp1, and Tbx5 all independently up regulate GATAs [1,2,3,4,5,6].